Enzyme: 2-epi-5-epi-valiolone 7-kinase
EC 2.7.1.188
Class: Transferases > Transferring phosphorus-containing groups > Phosphotransferases with an alcohol group as acceptor
Systematic name: ATP:2-epi-5-epi-valiolone 7-phosphotransferase
Also called: AcbM

[Reaction]
- ATP + 2-epi-5-epi-valiolone = ADP + 2-epi-5-epi-valiolone 7-phosphate

[Reactions in KEGG]
- ATP + 2-epi-5-epi-Valiolone <=> ADP + 2-epi-5-epi-Valiolone 7-phosphate (R11185)

[Substrates]
- ATP; 2-epi-5-epi-valiolone

[Products]
- ADP; 2-epi-5-epi-valiolone 7-phosphate

[Pathways]
- Acarbose and validamycin biosynthesis (map00525)
- Metabolic pathways (map01100)
- Biosynthesis of secondary metabolites (map01110)

[Comment]
- The enzyme, characterized from the bacterium Actinoplanes sp. SE50/110, is involved in the biosynthesis of the oligosaccharide acarbose.

[Orthologs]
- 2-epi-5-epi-valiolone 7-kinase (acbM, K19979)

[History]
- EC 2.7.1.188 created 2015

[References]
- Zhang CS et al. Biosynthesis of the C(7)-cyclitol moiety of acarbose in Actinoplanes species SE50/110. 7-O-phosphorylation of the initial cyclitol precursor leads to proposal of a new biosynthetic pathway. J Biol Chem 277:22853-62 (2002) PMID:11937512
